N-acyl-L-aspartate amidohydrolase
KEGG reaction R00546

Equation
N-Acyl-L-aspartate + H2O <=> Carboxylate + L-Aspartate

Compounds
H2O (C00001, H2O)
L-Aspartate (C00049, C4H7NO4)
Carboxylate (C00060, CO2R)
N-Acyl-L-aspartate (C02715, C5H6NO5R)

Substrate-product pairs
L-Aspartate / N-Acyl-L-aspartate (RC00064)
Carboxylate / N-Acyl-L-aspartate (RC00328)

Enzymes
aspartoacylase (EC 3.5.1.15)

Cross-references
RHEA: 10875
